3-phenylpropanol + NADP(+) = 3-phenylpropanal + NADPH + H(+)
Rhea reaction RHEA:88203

Left side:
- 3-phenylpropanol [3-Phenyl-1-propanol]: CHEBI:88817; formula C9H12O, charge 0
- NADP(+) [NADP(3−)]: CHEBI:58349; formula C21H25N7O17P3, charge -3; SMILES NC(=O)c1ccc[n+]([C@@H]2O[C@H](COP(=O)([O-])OP(=O)([O-])OC[C@H]3O[C@@H](n4cnc5c(N)ncnc54)[C@H](OP(=O)([O-])[O-])[C@@H]3O)[C@@H](O)[C@H]2O)c1
Right side:
- 3-phenylpropanal: CHEBI:39940; formula C9H10O, charge 0; SMILES O=CCCc1ccccc1
- NADPH [NADPH(4−)]: CHEBI:57783; formula C21H26N7O17P3, charge -4; SMILES NC(=O)C1=CN([C@@H]2O[C@H](COP(=O)([O-])OP(=O)([O-])OC[C@H]3O[C@@H](n4cnc5c(N)ncnc54)[C@H](OP(=O)([O-])[O-])[C@@H]3O)[C@@H](O)[C@H]2O)C=CC1
- H(+) [hydron]: CHEBI:15378; formula H, charge 1; SMILES [H+]
Status: approved, chemically balanced.
Specific form of: a primary alcohol + NADP(+) = an aldehyde + NADPH + H(+) (RHEA:15937)

Enzymes curated in Swiss-Prot (1 proteins, 1 organisms):
- Homo sapiens (Human): AKR1B10, Aldo-keto reductase family 1 member B10 (O60218; physiological direction right-to-left; experimental; PMID:36966166)

Literature: PMID:36966166
